Pathway figure: From Krebs to Clinic: Glutamine Metabolism to Cancer Therapy
Paper: From Krebs to Clinic: Glutamine Metabolism to Cancer Therapy. Brian J. Altman, et al. Nat Rev Cancer. ;16(10):619-634. PMC5484415, F5
Candidate Homo sapiens genes, from OCR of the figure and alias matching: GOT1, GOT2, ME1

Caption: Reduced glutathione (GSH) neutralizes H2O2 with the glutathione peroxidase enzyme, and oxidized glutathione (GSSG) is reduced by NADPH and glutathione reductase to regenerate GSH. In the first pathway, glutamine-derived malate is transported out of the mitochondria, and is converted by malic enzyme 1 (ME1) to pyruvate, reducing one molecule of NADP+ to NADPH. In the malate-aspartate shuttle-related second pathway, found in mutant KRAS-transformed cells, aspartate that is produced from GOT2 mediated transamination of glutamine-derived oxaloacetate (OAA) is transported out of the mitochondria. Aspartate is then converted in the cytosol back to OAA by GOT1 and then to malate by malate dehydrogenase 1 (MDH1), which is in turn processed to pyruvate by ME1 to produce one molecule of NADPH . The fate of glutamine-derived pyruvate is similar to glucose-derived pyruvate in that much of it is expelled as lactate. α-KG, α-ketoglutarate; TCA, tricarboxylic acid; GOT, glutamic oxaloacetate transaminase.
